Reaction: 3-oxo-(13Z)-eicosenoyl-CoA (MNXM1101933) + 4 H(+) (MNXM1) + CoA (MNXM727276) = acetyl-CoA (MNXM1104266) + Vaccenyl coenzyme A (MNXM4868)
Mass and charge balanced.
Compounds:
- 3-oxo-(13Z)-eicosenoyl-CoA (MNXM1101933; chebi:76559), C41H66N7O18P3S, charge -4, SMILES CCCCCC/C=C\CCCCCCCCCC(=O)CC(=O)SCCNC(=O)CCNC(=O)[C@H](O)C(C)(C)COP(=O)([O-])OP(=O)([O-])OC[C@H]1O[C@@H](N2C=NC3=C2N=CN=C3N)[C@H](O)[C@@H]1OP(=O)([O-])[O-]
- H(+) (MNXM1; mnx:PROTON), H, charge 1, SMILES [H+]
- CoA (MNXM727276; chebi:57287), C21H32N7O16P3S, charge -4, SMILES CC(C)(COP(=O)([O-])OP(=O)([O-])OC[C@H]1O[C@@H](N2C=NC3=C2N=CN=C3N)[C@H](O)[C@@H]1OP(=O)([O-])[O-])[C@@H](O)C(=O)NCCC(=O)NCCS
- acetyl-CoA (MNXM1104266; chebi:57288), C23H34N7O17P3S, charge -4, SMILES CC(=O)SCCNC(=O)CCNC(=O)[C@H](O)C(C)(C)COP(=O)([O-])OP(=O)([O-])OC[C@H]1O[C@@H](N2C=NC3=C2N=CN=C3N)[C@H](O)[C@@H]1OP(=O)([O-])[O-]
- Vaccenyl coenzyme A (MNXM4868; biggM:vacccoa), C39H68N7O17P3S, charge 0, SMILES CCCCCC/C=C\CCCCCCCCCC(=O)SCCN=C(O)CCN=C(O)C(O)C(C)(C)COP(=O)(O)OP(=O)(O)OC[C@H]1O[C@@H](N2C=NC3=C(N)N=CN=C32)[C@H](O)[C@@H]1OP(=O)(O)O

The same reaction in each source database:
- BiGG: Acetyl-CoA + Vaccenyl coenzyme A = Coenzyme A + 3-Oxo-13-Cis-Eicosenoyl Coenzyme A

Names: Acetyl Coenzyme A C-Acyltransferase

Source identifiers: BiGG HMR_3243
MetaNetX MNXR158667
